EC 6.1.1.12: aspartate-tRNA ligase (BRENDA) (part 5 of 6)
Reaction: ATP + L-aspartate + tRNAAsp = AMP + diphosphate + L-aspartyl-tRNAAsp

Molecular weight:
- 116000 Da (sedimentation equilibrium determination, neutron scattering); Saccharomyces cerevisiae [Lorber 1983]
- 117000 Da (gel filtration, also a smaller peak of MW 57000 detected); Bos taurus [Walker 1983]
- 119000 Da (sedimentation equilibrium determination); Escherichia coli [Akesson 1978]
- 122000 Da (crystal structure determination); Thermus thermophilus [Charron 2002]
- 122000 Da (nondenaturing PAGE); Saccharomyces cerevisiae [Lorber 1983]
- 124000 Da (gel filtration); Sus scrofa [Vellekamp 1983]
- 12870 Da (1 * 12870, calculated from amino acid sequence); Helicobacter pylori [Fuengfuloy 2013]
- 132000 Da (gel filtration); Escherichia coli [Akesson 1978]
- 150000 Da (gel filtration, PC-1 and PC-2); Sus scrofa [Vellekamp 1981]
- 15500 Da (gel filtration); Helicobacter pylori [Fuengfuloy 2013]
- 156000 Da (nondenaturing PAGE); Sus scrofa [Vellekamp 1983]
- 205000 Da (gel filtration); Saccharomyces cerevisiae [Lorber 1983]
- 260000 Da (gel filtration); Saccharomyces cerevisiae [Gangloff 1973]
- 48329 Da (x * 48329, amino acid sequence determination); Thermus thermophilus [Becker 2000]
- 50000 Da (2 * 50000, SDS-PAGE); Thermococcus kodakarensis [Fujiwara 1996]
- 50000 Da (determined by SDS-PAGE); Homo sapiens [Bour 2009]
- 50000 Da (x * 50000, SDS-PAGE); Thermococcus kodakarensis [Imanaka 1995]
- 50000 Da (x * 50000, calculated from sequence); Thermococcus kodakarensis [Imanaka 1995]
- 500000 Da (gel filtration, PC-3, possibly PC-3 represents a large complex of aminoacyl-tRNA synthetases); Sus scrofa [Vellekamp 1981]
- 50893 Da (x * 50893, calculated from sequence); Thermococcus kodakarensis [Imanaka 1995]
- 53000 Da (2 * 53000, gel electrophoresis under denaturing conditions); Sus scrofa [Vellekamp 1983]
- 60800 Da (theoretical); Trypanosoma brucei [Charriere 2009]
- 61000 Da (2 * 61000, sedimentation equilibrium under denaturing conditions); Escherichia coli [Akesson 1978]
- 62900 Da (theoretical); Trypanosoma brucei [Charriere 2009]
- 63000 Da (2 * 63000, SDS-PAGE); Saccharomyces cerevisiae [Lorber 1983]
- 64000 Da (2 * 64000, PAGE under denaturing conditions); Escherichia coli [Akesson 1978]
- 64000 Da (determined by SDS-PAGE); Saccharomyces cerevisiae [Bour 2009]
- 65912 Da (x * 65912, crystal structure determination); Escherichia coli [Rees 2000]
- 66000 Da (determined by SDS-PAGE); Plasmodium falciparum [Bour 2009]
- 66029 Da (x * 66029, amino acid sequence determination); Thermus thermophilus [Becker 2000]
- 66030 Da (x * 66030, calculation from nucleotide sequence); Thermus thermophilus [Poterszman 1993]
- 83000-100000 Da (sucrose density gradient centrifugation); Saccharomyces cerevisiae [Gangloff 1973]
- 89000-106000 Da (sucrose density gradient centrifugation); Saccharomyces cerevisiae [Lorber 1983]
- 96000 Da (crystal structure determination); Thermus thermophilus [Charron 2001]

pH optimum:
- very low kinetic effiency at 17°C; Thermus thermophilus [Briand 2000]
- 6; Thermococcus kodakarensis, Ferroplasma acidarmanus [Tumbula-Hansen 2002]
- 6 (assay at); Thermococcus kodakarensis [Feng 2003]
- 7 (assay at); Methanothermobacter thermautotrophicus [Tumbula-Hansen 2002]
- 7-7.5; Lactiplantibacillus plantarum [Norton 1963]
- 7.2 (assay at); Thermus thermophilus, Thermococcus kodakarensis [Becker 2000, Charron 2003, Bailly 2008]
- 7.3 (assay at); Homo sapiens [Messmer 2011]
- 7.4 (ATP/diphosphate exchange and tRNA aminoacylation assay); Homo sapiens, Plasmodium falciparum [Bour 2009]
- 7.5; Pyrococcus sp., Thermococcus kodakarensis [Fujiwara 1996]
- 7.5 (aspartylation and inhibition assay); Escherichia coli, Homo sapiens, Bos taurus, Pseudomonas aeruginosa [Messmer 2009]
- 7.5 (assay at); Saccharomyces cerevisiae, Homo sapiens, Escherichia coli [Wolfson 1999, Eriani 1999, Scheper 2007, Uluc 2008, Thompson 2008]
- 7.6 (assay at); Francisella tularensis [Metlitskaya 2006]
- 7.8-8 (potassium Hepes buffer); Sus scrofa [Vellekamp 1983]
- 8 (ATP-diphosphate exchange); Vigna radiata var. radiata [Lea 1973]
- 8 (assay at); Homo sapiens [Guzzo 2007, Guzzo 2008]
- 8.5 (Tris/cacodylate buffer); Escherichia coli [Akesson 1978]

pH range:
- 5.5-8 (pH 5.5: about 60% of maximal activity, pH 8.0: about 65% of maximal activity); Thermococcus kodakarensis [Fujiwara 1996]
- 5.5-9 (pH 5.5: about 60% of maximal activity, pH 9.0: about 30% of maximal activity); Pyrococcus sp. [Fujiwara 1996]
- 7.8-9.1 (7.8: sharp loss of activity below, 9.1: plateau of high activity up to pH 9.1); Vigna radiata var. radiata [Lea 1973]

Temperature optimum:
- 25 °C (assay at); Saccharomyces cerevisiae, Homo sapiens, Escherichia coli [Wolfson 1999, Uluc 2008, Thompson 2008]
- 30 °C (assay at); Francisella tularensis, Homo sapiens [Metlitskaya 2006, Messmer 2011]
- 37 assay at; Saccharomyces cerevisiae [Ryckelynck 2003]
- 37 °C (ATP/diphosphate exchange and tRNA aminoacylation assay); Homo sapiens, Plasmodium falciparum [Bour 2009]
- 37 °C (aspartylation and inhibition assay); Escherichia coli, Homo sapiens, Bos taurus, Pseudomonas aeruginosa [Messmer 2009]
- 37 °C (assay at); Ferroplasma acidarmanus, Thermus thermophilus, Thermococcus kodakarensis, Saccharomyces cerevisiae, Homo sapiens [Tumbula-Hansen 2002, Charron 2003, Eriani 1999, Scheper 2007, Guzzo 2007, Guzzo 2008]
- 37-50 °C (assay at 37°C or 50°C); Thermus thermophilus [Bailly 2008]
- 60 °C; Thermococcus kodakarensis [Tumbula-Hansen 2002, Feng 2003]
- 65 °C; Pyrococcus sp. [Fujiwara 1996]
- 65 °C (assay at); Thermococcus kodakarensis [Imanaka 1995]
- 65 °C (optimum temperature shifts from 65°C to 75°C in the presence of polyamine molecules putrescine, spermine or spermidine); Thermococcus kodakarensis [Fujiwara 1996]
- 75 °C (in presence of polyamine molecules, such as putrescine, spermine, and spermidine); Pyrococcus sp. [Fujiwara 1996]
- 75 °C (optimum temperature shifts from 65°C to 75°C in the presence of polyamine molecules putrescine, spermine or spermidine); Thermococcus kodakarensis [Fujiwara 1996]

Temperature range:
- 35-75 °C (35°C: about 60% of maximal activity, 75°C: about 50% of maximal activity); Thermococcus kodakarensis [Fujiwara 1996]
- 37-60 °C; Methanothermobacter thermautotrophicus [Tumbula-Hansen 2002]
- 45-85 °C (45°C: about 80% of maximal activity, 85°C: about 25% of maximal activity); Pyrococcus sp. [Fujiwara 1996]

pI:
- 5.23 (calculated from sequence); Thermococcus kodakarensis [Imanaka 1995]

Thermal stability:
- thermosensitive mutant, resulting in substitution of Pro 555 by Ser; Escherichia coli [Martin 1997]
- thermostable isozyme AspRS1; Thermus thermophilus [Zhu 2001]
- 100 °C (half-life is 3.5 h); Pyrococcus sp. [Fujiwara 1996]
- 100 °C (half-life: 3.5 h); Thermococcus kodakarensis [Fujiwara 1996]
- 20-42 °C (the enzyme is stable up to 42°C); Helicobacter pylori [Fuengfuloy 2013]
- 37 °C (native enzyme is stable for 24 h, half-life of truncated enzyme hDRSDELTA32 is 7 h, half-life of the fusion protein of glutathione-S-transferase and hDRSDELTA32 is 3 h); Homo sapiens [Escalante 1993]
- 42 °C (half-life: 22 min for tRNA aminoacylation, 68 min for ATP/diphosphate exchange); Escherichia coli [Martin 1997]
- 50 °C (half-life: 7 min without stabilizing reagents, 12 min in presence of 0.004 mM ATP, 23 min in presence of 0.004 mM ATP and 0.1 mM Asp); Vigna radiata var. radiata [Lea 1973]
- 55 °C (10 min stable, 95% loss of activity after 2 h); Escherichia coli [Akesson 1978]
- 70 °C (no denaturation below); Pyrococcus sp. [Fujiwara 1996]
- 85 °C (the thermal melting temperature seems higher than 85°C in the presence of Mg2+. In the absence of Mg 2+, melting temperature decreases to 85°C); Thermococcus kodakarensis [Fujiwara 1996]
- 90 °C (half-life is 17 h); Pyrococcus sp. [Fujiwara 1996]
- 90 °C (half-life: 17 h); Thermococcus kodakarensis [Fujiwara 1996]

Stability:
- polyamines stabilize the conformation of the tRNA-AspRS complex; Pyrococcus sp. [Fujiwara 1996]

Storage:
- -20°C, 10 mM potassium phosphate, pH 7.6, 10 mM 2-mercaptoethanol, 50% glycerol, stable; Sus scrofa [Vellekamp 1983]
- -20°C, 40% w/v glycerol, SH-group stabilizing reagent, 50% loss of activity after 72 h; Vigna radiata var. radiata [Lea 1973]
- -80°C, 0.1 M potassium phosphate buffer, about 50% loss of activity after 6 months; Escherichia coli [Akesson 1978]
- in a dry form, e.g. as acetone precipitate, stable for 1 month; Vigna radiata var. radiata [Lea 1973]

Organic solvents:
- Glycerol (25% v/v, required throughout purification procedure to maintain stability); Sus scrofa [Vellekamp 1983]

Crystal structure:
- 7 different mutants, modification of crystal surfaces, investigation of crystallizability to determine the influence of surface residues and protein structure on crystal growth, packing arrangement, and quality; Thermus thermophilus [Charron 2002]
- analysis of the 2.6-A resolution crystal structure of Escherichia coli AspRS with bound aspartyl-adenylate, AspAMP, molecular dynamics simulations; Escherichia coli [Thompson 2006]
- AspRS2, hanging drop vapour diffusion method, 0.002 ml of 14 mg/ml protein with 10% m/v PEG 8000, 200 mM NaCl, and 100 mM Na-CHES buffer, pH 9.5, X-ray diffraction structure determination and analysis at 2.3-3.2 A resolution; Thermus thermophilus [Bailly 2008]
- at 2.5 A resolution; Thermus thermophilus [Delarue 1994]
- binary complex formed by the enzyme and tRNAAsp; Saccharomyces cerevisiae [Cavarelli 1993, Eriani 1993]
- enzyme complexed with a non-hydrolysable analogue of asparaginyl-adenylate and with ATP, X-ray diffraction structure determination at 2.6 A resolution; Thermus thermophilus [Berthet-Colominas 1998]
- hanging drop vapor diffusion method, in 30% (w/v) PEG 4000, 100 mM ammonium sulfate, 100 mM sodium citrate at pH 5.6; Helicobacter pylori [Fuengfuloy 2013]
- hanging drop vapor diffusion method, using 7% (w/v) PEG 4000, 0.1 M ammonium sulfate, 0.1 M sodium citrate pH 5.6; Helicobacter pylori [Songsiriritthigul 2017]
- hanging-drop vapour-diffusion method, enzyme crystallizes either in a monoclinic or an orthorhombic habit. Minute amounts of protein impurities alter to a different extent the growth of each crystal form. The best synthetase crystals are obtained when the crystallizating solution is either enclosed in capillaries or immobilized in agarose gels; Thermus thermophilus [Moreno 2005]
- isozyme AspRS2, hanging-drop vapour diffusion method, pH 9.5, in presence of PEG 8000 and NaCl, structure determination; Thermus thermophilus [Charron 2001]
- of enzyme complexed with its cognate tRNA; Escherichia coli [Martin 1997]
- purified enzyme complexed with tRNAAsp from Thermus thermophilus or Escherichia coli, potential intermediate of the recognition process, protein solution: 15 mg/ml of enzyme, 7.35 mg/ml of tRNA, plus equal volume of reservoir solution: 10 mM MgCl2, 50 mM HEPES, pH 7.5, 0.7 M sodium citrate, 17°C, 2 weeks, X-ray diffraction structure determination at 3.5 A resolution, structure analysis; Thermus thermophilus [Briand 2000]
- purified recombinant enzyme, hanging-drop vapour diffusion method, in presence of PEG 8000, at 293K, growth kinetics and solubility measurements, X-ray diffraction structure determination at 3.1 A resolution; Thermus thermophilus [Zhu 2001]
- purified recombinant enzyme, in ammonium sulfate, NaCl, bis Tris propane, isopropanol, X-ray diffraction structure determination at 2.7 A resolution and structure analysis; Escherichia coli [Rees 2000]
- purified recombinant truncated enzyme, tri- and tetragonal crystals, X-ry structure determination at 3 and 2.3 A resolution, respectively, molecular replacement, structure analysis and modeling; Saccharomyces cerevisiae [Sauter 2000]
- purified wild-type and seleno-Met isozymes AspRS2, vapour phase diffusion from mother liquid: 100 mM CHES buffer, pH 9.5, 200 mM NaCl, 10% w/v PEG 8000, X-ray diffraction structure determination at 2.3 A resolution, structure analysis; Thermus thermophilus [Charron 2003]
- sitting drop vapor diffusion method, using 30% (v/v) pentaerythritol ethoxylate, 0.1 M magnesium formate, 0.1 M Tris-HCl, pH 8.5; Mycolicibacterium smegmatis [Gurcha 2014]
- the crystal structure of aspartyl-tRNA synthetase is determined at 2.8 A resolution; Entamoeba histolytica [Merritt 2010]
- vapor diffusion method, using 10% (m/v) PEG-3350 and 0.5M of ammonium sulfate in 25 mM Bis-Tris pH 5.5; Homo sapiens [Neuenfeldt 2013]

Cloning:
- aspS1 gene, DNA and amino acid sequence determination and analysis, expression in Escherichia coli strains DH5alpha and BL21; Thermus thermophilus [Becker 2000]
- aspS2 gene, DNA and amino acid sequence determination and analysis, expression in Escherichia coli strains DH5alpha and BL21; Thermus thermophilus [Becker 2000]
- cloning into pQE70 vectors and expression in Escherichia coli TOP 10; Homo sapiens [Bonnefond 2005]
- expressed in BHK-21 cells; Mus musculus, Homo sapiens [Schwenzer 2014]
- expressed in Escherichia coli BL21(DE3) cells; Helicobacter pylori [Fuengfuloy 2013, Songsiriritthigul 2017]
- expressed in Escherichia coli BL21(DE3) cells and in HEK-293T cells; Homo sapiens [van Berge 2013]
- expressed in Escherichia coli BL21(DE3) Rosetta 2 cells; Homo sapiens [Neuenfeldt 2013]
- expressed in Escherichia coli C41 (DE3) cells; Mycolicibacterium smegmatis, Mycobacterium tuberculosis [Gurcha 2014]
- expressed in Escherichia coli JF448 cells; Mycoplasma pneumoniae [Nair 2016]
- expressed in Escherichia coli JM83 cells; Escherichia coli [Neuenfeldt 2013]
- expressed in Escherichia coli Rosetta2(DE3)pLysS cells; Homo sapiens [Kim 2013]
- expression as His-tagged protein in Escherichia coli; Methanothermobacter thermautotrophicus, Thermococcus kodakarensis, Ferroplasma acidarmanus [Tumbula-Hansen 2002]
- expression in Chinese hamster ovary cells; Rattus norvegicus [Mirande 1992]
- expression in CHO cells; Homo sapiens [Escalante 1994]
- expression in Escherichia coli; Thermococcus kodakarensis, Ferroplasma acidarmanus [Fujiwara 1996, Tumbula-Hansen 2002, Imanaka 1995]
- expression in Saccharomyces cerevisiae, and expression as His-tagged protein; Saccharomyces cerevisiae [Frugier 2003]
- expression in Saccharomyces cerevisiae, wild-type enzyme and two truncated forms lacking 20 or 36 amino acid residues from their amino-terminal polypeptide extension; Rattus norvegicus [Agou 1996]
- expression of His6-tagged or GST-tagged enzyme in Escherichia coli strain BL21(DE3), and expression of biotin- or His6-tagged DRS-SUMO and DRS-ubiquitin fusion proteins in Escherichia coli strain BL21(DE3), since the free DRS is expressed as an inactive and insoluble protein in Escherichia coli, SUMO is a small ubiquitin-like modifier molecule; Homo sapiens [Guzzo 2007]
- expression of wild-type and mutant enzymes in yeast YBC-603 cells, functional overexpression of GST- and His6-tagged enzyme in Escherichia coli strain Top10. Expression in yeast cells at low copy number, since overexpression is cytotoxic, while moderate AspRS accumulation in the cell is not deleterious; Saccharomyces cerevisiae [Ryckelynck 2008]
- expression of wild-type enzyme, amino acid residues 1-557, and a truncated mutant enzyme, amino acid resdiues 71-557, as His-tagged proteins in Escherichia coli; Saccharomyces cerevisiae [Ryckelynck 2003]
- gene aspS, expression of His-tagged enzyme in Escherichia coli strain Bl21(DE3); Francisella tularensis [Metlitskaya 2006]
- gene aspS, expression of the His-tagged enzyme in strain BL21; Escherichia coli [Thompson 2008]
- gene aspS2, expression in Escherichia coli strain JM103; Thermus thermophilus [Bailly 2008]
- gene DARS2, DNA and amino acid sequence determination and analysis; Homo sapiens [Uluc 2008]
- gene DARS2, located on chromosome 1, DNA and amino acid sequence determination and analysis, expression analysis, genotyping; Homo sapiens [Scheper 2007]
- into the vector pGEX-2T for expression in Escherichia coli ER2566 cells; Homo sapiens, Plasmodium falciparum [Bour 2009]
- mutants with substituted His residues expressed in Escherichia coli; Saccharomyces cerevisiae [Gasparini 1991]
- native recombinant AspRS from rat and the N-terminal truncated derivatives AspRS-DELTA20 and AspRS-DELTA36 expressed in yeast; Rattus norvegicus [Agou 1997]
- overexpression in Escherichia coli; Pyrococcus sp., Thermus thermophilus [Fujiwara 1996, Poterszman 1993, Zhu 2001]
- overexpression in Escherichia coli strain JM103; Thermococcus kodakarensis [Charron 2003]
- overexpression of wild-type and mutants; Saccharomyces cerevisiae [Eriani 1999]
- overexpression of wild-type isozyme AspRS2 and seleno-Met isozyme AspRS2 in Escherichia coli; Thermus thermophilus [Charron 2003]
- the full length sequence is cloned into the AVA0421 vector; Entamoeba histolytica [Merritt 2010]
- the sequence corresponding to the carboxyl-terminal Ty1-tagged Tb-AspRS1 is cloned into a derivative of pLew-100 to allow tetracycline-inducible expression of the tagged protein in transgenic cell lines; Trypanosoma brucei [Charriere 2009]
- the sequence corresponding to the carboxyl-terminal Ty1-tagged Tb-AspRS1 is cloned into a derivative of pLew-100 to allow tetracycline-inducible expression of the tagged protein in transgenic cell lines, into the vector pET15b for expression in Escherichia coli BL21-CodonPlus DE3-RIL cells; Trypanosoma brucei [Charriere 2009]
- truncated enzyme lacking 70 amino acid residues in the N-terminus, overexpression in Escherichia coli; Saccharomyces cerevisiae [Sauter 2000]
- wild-type enzyme and N-terminal 32-residues truncated form, expressed in Escherichia coli as fusion proteins linked through a thrombin cleavage site with glutathione-S-transferase; Homo sapiens [Escalante 1993]

References:
[Walker 1983] Walker, E.J.; Treacy, G.B.; Jeffrey, P.D. Molecular weights of mitochondrial and cytoplasmic aminoacyl-tRNA synthetases of beef liver and their complexes (1983), Biochemistry, 22, 1934-1941.
[Martin 1997] Martin, F.; Sharples, G.J.; LLoyd, R.G.; Eiler, S.; Moras, D.; Gangloff, J.; Eriani, G. Characterization of a thermosensitive Escherichia coli aspartyl-tRNA synthetase mutant (1997), J. Bacteriol., 179, 3691-3696.
[Escalante 1994] Escalante, C.; Qasba, P.K.; Yang, D.C. Expression of human aspartyl-tRNA synthetase in COS cells (1994), Mol. Cell. Biochem., 140, 55-63.
[Escalante 1993] Escalante, C.; Yang, D.C. Expression of human aspartyl-tRNA synthetase in Escherichia coli. Functional analysis of the N-terminal putative amphiphilic helix (1993), J. Biol. Chem., 268, 6014-6023.
[Cavarelli 1993] Cavarelli, J.; Rees, B.; Thierry, J.C.; Moras, D. Yeast aspartyl-tRNA synthetase: a structural view of the aminoacylation reaction (1993), Biochimie, 75, 1117-1123.
[Mirande 1992] Mirande, M.; Lazard, M.; Martinez, R.; Latreille, M.T. Engineering mammalian aspartyl-tRNA synthetase to probe structural features mediating its association with the multisynthetase complex (1992), Eur. J. Biochem., 203, 459-466.
[Agou 1996] Agou, F.; Waller, J.P.; Mirande, M. Expression of rat aspartyl-tRNA synthetase in Saccharomyces cerevisiae. Role of the NH2-terminal polypeptide extension on enzyme activity and stability (1996), J. Biol. Chem., 271, 29295-29303.
[Fujiwara 1996] Fujiwara, S.; Lee, S.; Haruki, M.; Kanaya, S.; Takagi, M.; Imanaka, T. Unusual enzyme characteristics of aspartyl-tRNA synthetase from hyperthermophilic archaeon Pyrococcus sp. KOD1 (1996), FEBS Lett., 394, 66-70.
[Poterszman 1993] Poterszman, A.; Plateau, P.; Moras, D.; Blanquet, S.; Mazauric, M.H.; Kreutzer, R.; Kern, D. Sequence, overproduction and crystallization of aspartyl-tRNA synthetase from Thermus thermophilus (1993), FEBS Lett., 325, 183-186.
[Gasparini 1991] Gasparini, S.; Vincendon, P.; Eriani, G.; Gangloff, J.; Boulanger, Y.; Reinbolt, J.; Kern, D. Identification of structurally and functionally important histidine residues in cytoplasmic aspartyl-tRNA synthetase from Saccharomyces cerevisiae (1991), Biochemistry, 30, 4284-4289.
[Agou 1997] Agou, F.; Mirande, M. Aspartyl-tRNA synthetase from rat. In vitro functional analysis of its assembly into multisynthetase complex (1997), Eur. J. Biochem., 243, 259-267.
[Delarue 1994] Delarue, M.; Poterszman, A.; Nikonov, S.; Garber, M.; Moras, D.; Thierry, J.C. Crystal structure of a prokaryotic aspartyl tRNA-synthetase (1994), EMBO J., 13, 3219-3229.
[Eriani 1993] Eriani, G.; Caravelli.J.; Martin, F.; Dirheimer, G.; Moras, D. Role of dimerization in yeast aspartyl-tRNA synthetase and importance of the class II invariant proline (1993), Proc. Natl. Acad. Sci. USA, 90, 10816-10820.
[Norton 1963] Norton, S.J.; Ravel, J.M.; Lee, C.; Shive, W. Purification and properties of the aspartyl ribonucleic acid synthetase of Lactobacillus arabinosus (1963), J. Biol. Chem., 238, 269-274.
[Lea 1973] Lea, P.J.; Fowden, L. Amino acid substrate specificity of asparaginyl-, aspartyl- and glutaminyl-tRNA synthetase isolated from higher plants (1973), Phytochemistry, 12, 1903-1916.
[Gangloff 1973] Gangloff, J; Dirheimer, G. Studies on aspartyl-tRNA synthetase from baker's yeast. I. Purification and properties of the enzyme (1973), Biochim. Biophys. Acta, 294, 263-272.
[Akesson 1978] Akesson, B.; Lundvik, L. Simultaneous purification and some properties of aspartate:tRNA ligase and seven other amino-acid:tRNA ligases from Escherichia coli (1978), Eur. J. Biochem., 83, 29-36.
[Vellekamp 1981] Vellekamp, G.J.; Kull, F.J. Allotropism in aspartyl-tRNA synthetase from porcine thyroid (1981), Eur. J. Biochem., 118, 261-269.
[Vellekamp 1983] Vellekamp, G.J.; Coyle, C.L.; Kull, F.J. Low molecular weight aspartyl-tRNA synthetase from porcine thyroid. Purification, characterization, and heterogeneity (1983), J. Biol. Chem., 258, 8195-8200.
[Lorber 1983] Lorber, B.; Kern, D.; Dietrich, A.; Gangloff, J.; Ebel, J.P.; Giege, R. Large scale purification and structural properties of yeast aspartyl-tRNA synthetase (1983), Biochem. Biophys. Res. Commun., 117, 259-267.
[Becker 2000] Becker, H.D.; Roy, H.; Moulinier, L.; Mazauric, M.H.; Keith, G.; Kern, D. Thermus thermophilus contains an eubacterial and an archaebacterial aspartyl-tRNA synthetase (2000), Biochemistry, 39, 3216-3230.
[Tumbula-Hansen 2002] Tumbula-Hansen, D.; Feng, L.; Toogood, H.; Stetter, K.O.; Söll, D. Evolutionary divergence of the archaeal aspartyl-tRNA synthetases into discriminating and nondiscriminating forms (2002), J. Biol. Chem., 277, 37184-37190.
[Charron 2001] Charron, C.; Roy, H.; Lorber, B.; Kern, D.; Giege, R. Crystallization and preliminary X-ray diffraction data of the second and archaebacterial-type aspartyl-tRNA synthetase from Thermus thermophilus (2001), Acta Crystallogr. Sect. D, 57, 1177-1179.
[Zhu 2001] Zhu, D.W.; Lorber, B.; Sauter, C.; Ng, J.D.; Benas, P.; Le Grimellec, C.; Giege, R. Growth kinetics, diffraction properties and effect of agarose on the stability of a novel crystal form of Thermus thermophilus aspartyl-tRNA synthetase-1 (2001), Acta Crystallogr. Sect. D, 57, 552-558.
[Charron 2002] Charron, C.; Kern, D.; Giege, R. Crystal contacts engineering of aspartyl-tRNA synthetase from Thermus thermophilus: effects on crystallizability (2002), Acta Crystallogr. Sect. D, 58, 1729-1733.
[Wolfson 1999] Wolfson, A.D.; Khvorova, A.M.; Sauter, C.; Florentz, C.; Giege, R. Mimics of yeast tRNAAsp and their recognition by aspartyl-tRNA synthetase (1999), Biochemistry, 38, 11926-11932.
[Berthet-Colominas 1998] Berthet-Colominas, C.; Seignovert, L.; Hartlein, M.; Grotli, M.; Cusack, S.; Leberman, R. The crystal structure of asparaginyl-tRNA synthetase from Thermus thermophilus and its complexes with ATP and asparaginyl-adenylate: the mechanism of discrimination between asparagine and aspartic acid (1998), EMBO J., 17, 2947-2960.
[Charron 2003] Charron, C.; Roy, H.; Blaise, M.; Giege, R.; Kern, D. Non-discriminating and discriminating aspartyl-tRNA synthetases differ in the anticodon-binding domain (2003), EMBO J., 22, 1632-1643.
[Ryckelynck 2003] Ryckelynck, M.; Giege, R.; Frugier, M. Yeast tRNA(Asp) charging accuracy is threatened by the N-terminal extension of aspartyl-tRNA synthetase (2003), J. Biol. Chem., 278, 9683-9690.
[Eriani 1999] Eriani, G.; Gangloff, J. Yeast aspartyl-tRNA synthetase residues interacting with tRNA(Asp) identity bases connectively contribute to tRNA(Asp) binding in the ground and transition-state complex and discriminate against non-cognate tRNAs (1999), J. Mol. Biol., 291, 761-773.
[Briand 2000] Briand, C.; Poterszman, A.; Eiler, S.; Webster, G.; Thierry, J.; Moras, D. An intermediate step in the recognition of tRNA(Asp) by aspartyl-tRNA synthetase (2000), J. Mol. Biol., 299, 1051-1060.
[Rees 2000] Rees, B.; Webster, G.; Delarue, M.; Boeglin, M.; Moras, D. Aspartyl tRNA-synthetase from Escherichia coli: flexibility and adaptability to the substrates (2000), J. Mol. Biol., 299, 1157-1164.
[Sauter 2000] Sauter, C.; Lorber, B.; Cavarelli, J.; Moras, D.; Giege, R. The free yeast aspartyl-tRNA synthetase differs from the tRNA(Asp)-complexed enzyme by structural changes in the catalytic site, hinge region, and anticodon-binding domain (2000), J. Mol. Biol., 299, 1313-1324.
[Frugier 2003] Frugier, M.; Giege, R. Yeast aspartyl-tRNA synthetase binds specifically its own mRNA (2003), J. Mol. Biol., 331, 375-383.
[Moreno 2005] Moreno, A.; Theobald-Dietrich, A.; Lorber, B.; Sauter, C.; Giege, R. Effects of macromolecular impurities and of crystallization method on the quality of eubacterial aspartyl-tRNA synthetase crystals (2005), Acta Crystallogr. Sect. D, 61, 789-792.
[Bonnefond 2005] Bonnefond, L.; Fender, A.; Rudinger-Thirion, J.; Giege, R.; Florentz, C.; Sissler, M. Toward the full set of human mitochondrial aminoacyl-tRNA synthetases: characterization of AspRS and TyrRS (2005), Biochemistry, 44, 4805-4816.
[Feng 2003] Feng, L.; Tumbula-Hansen, D.; Toogood, H.; Soll, D. Expanding tRNA recognition of a tRNA synthetase by a single amino acid change (2003), Proc. Natl. Acad. Sci. USA, 100, 5676-5681.
[Metlitskaya 2006] Metlitskaya, A.; Kazakov, T.; Kommer, A.; Pavlova, O.; Praetorius-Ibba, M.; Ibba, M.; Krasheninnikov, I.; Kolb, V.; Khmel, I.; Severinov, K. Aspartyl-tRNA synthetase is the target of peptide nucleotide antibiotic Microcin C (2006), J. Biol. Chem., 281, 18033-18042.
[Thompson 2006] Thompson, D.; Simonson, T. Molecular dynamics simulations show that bound Mg2+ contributes to amino acid and aminoacyl adenylate binding specificity in aspartyl-tRNA synthetase through long range electrostatic interactions (2006), J. Biol. Chem., 281, 23792-23803.
[Scheper 2007] Scheper, G.C.; van der Klok, T.; van Andel, R.J.; van Berkel, C.G.; Sissler, M.; Smet, J.; Muravina, T.I.; Serkov, S.V.; Uziel, G.; Bugiani, M.; Schiffmann, R.; Kraegeloh-Mann, I.; Smeitink, J.A.; Florentz, C.; Van Coster, R.; Pronk, J.C.; van der Knaap, M.S. Mitochondrial aspartyl-tRNA synthetase deficiency causes leukoencephalopathy with brain stem and spinal cord involvement and lactate elevation (2007), Nat. Genet., 39, 534-539.
[Guzzo 2007] Guzzo, C.M.; Yang, D.C. Systematic analysis of fusion and affinity tags using human aspartyl-tRNA synthetase expressed in E. coli (2007), Protein Expr. Purif., 54, 166-175.
[Guzzo 2008] Guzzo, C.M.; Yang, D.C. Lysyl-tRNA synthetase interacts with EF1alpha, aspartyl-tRNA synthetase and p38 in vitro (2008), Biochem. Biophys. Res. Commun., 365, 718-723.
[Uluc 2008] Uluc, K.; Baskan, O.; Yildirim, K.A.; Ozsahin, S.; Koseoglu, M.; Isak, B.; Scheper, G.C.; Gunal, D.I.; van der Knaap, M.S. Leukoencephalopathy with brain stem and spinal cord involvement and high lactate: a genetically proven case with distinct MRI findings (2008), J. Neurol. Sci., 273, 118-122.
[Bailly 2008] Bailly, M.; Blaise, M.; Roy, H.; Deniziak, M.; Lorber, B.; Birck, C.; Becker, H.D.; Kern, D. tRNA-dependent asparagine formation in prokaryotes: Characterization, isolation and structural and functional analysis of a ribonucleoprotein particle generating Asn-tRNAAsn (2008), Methods, 44, 146-163.
[Thompson 2008] Thompson, D.; Lazennec, C.; Plateau, P.; Simonson, T. Probing electrostatic interactions and ligand binding in aspartyl-tRNA synthetase through site-directed mutagenesis and computer simulations (2008), Proteins, 71, 1450-1460.
[Ryckelynck 2008] Ryckelynck, M.; A Paulus, C.; Frugier, M. Post-translational modifications guard yeast from misaspartylation (2008), Biochemistry, 47, 12476-12482.
[Messmer 2009] Messmer, M.; Blais, S.P.; Balg, C.; Chenevert, R.; Grenier, L.; Laguee, P.; Sauter, C.; Sissler, M.; Giege, R.; Lapointe, J.; Florentz, C. Peculiar inhibition of human mitochondrial aspartyl-tRNA synthetase by adenylate analogs (2009), Biochimie, 91, 596-603.
[Charriere 2009] Charriere, F.; ODonoghue, P.; Helgadottir, S.; Marechal-Drouard, L.; Cristodero, M.; Horn, E.K.; Soell, D.; Schneider, A. Dual targeting of a tRNAAsp requires two different aspartyl-tRNA synthetases in Trypanosoma brucei (2009), J. Biol. Chem., 284, 16210-16217.
[Bour 2009] Bour, T.; Akaddar, A.; Lorber, B.; Blais, S.; Balg, C.; Candolfi, E.; Frugier, M. Plasmodial aspartyl-tRNA synthetases and peculiarities in Plasmodium falciparum (2009), J. Biol. Chem., 284, 18893-18903.
[Merritt 2010] Merritt, E.A.; Arakaki, T.L.; Larson, E.T.; Kelley, A.; Mueller, N.; Napuli, A.J.; Zhang, L.; Deditta, G.; Luft, J.; Verlinde, C.L.; Fan, E.; Zucker, F.; Buckner, F.S.; Van Voorhis, W.C.; Hol, W.G. Crystal structure of the aspartyl-tRNA synthetase from Entamoeba histolytica (2010), Mol. Biochem. Parasitol., 169, 95-100.
[Messmer 2011] Messmer, M.; Florentz, C.; Schwenzer, H.; Scheper, G.C.; van der Knaap, M.S.; Marechal-Drouard, L.; Sissler, M. A human pathology-related mutation prevents import of an aminoacyl-tRNA synthetase into mitochondria (2011), Biochem. J., 433, 441-446.
[Imanaka 1995] Imanaka, T.; Lee, S.; Takagi, M.; Fujiwara, S. Aspartyl-tRNA synthetase of the hyperthermophilic archaeon Pyrococcus sp. KOD1 has a chimerical structure of eukaryotic and bacterial enzymes (1995), Gene, 164, 153-156.
[van Berge 2013] van Berge, L.; Kevenaar, J.; Polder, E.; Gaudry, A.; Florentz, C.; Sissler, M.; van der Knaap, M.S.; Scheper, G.C. Pathogenic mutations causing LBSL affect mitochondrial aspartyl-tRNA synthetase in diverse ways (2013), Biochem. J., 450, 345-350.
[Neuenfeldt 2013] Neuenfeldt, A.; Lorber, B.; Ennifar, E.; Gaudry, A.; Sauter, C.; Sissler, M.; Florentz, C. Thermodynamic properties distinguish human mitochondrial aspartyl-tRNA synthetase from bacterial homolog with same 3D architecture (2013), Nucleic Acids Res., 41, 2698-2708.
[Fuengfuloy 2013] Fuengfuloy, P.; Chuawong, P.; Suebka, S.; Wattana-Amorn, P.; Williams, C.; Crump, M.P.; Songsiriritthigul, C. Overproduction of the N-terminal anticodon-binding domain of the non-discriminating aspartyl-tRNA synthetase from Helicobacter pylori for crystallization and NMR measurements (2013), Protein Expr. Purif., 89, 25-32.
[Kim 2013] Kim, K.R.; Park, S.H.; Kim, H.S.; Rhee, K.H.; Kim, B.G.; Kim, D.G.; Park, M.S.; Kim, H.J.; Kim, S.; Han, B.W. Crystal structure of human cytosolic aspartyl-tRNA synthetase, a component of multi-tRNA synthetase complex (2013), Proteins, 81, 1840-1846.
[Songsiriritthigul 2017] Songsiriritthigul, C.; Suebka, S.; Chen, C.J.; Fuengfuloy, P.; Chuawong, P. Crystal structure of the N-terminal anticodon-binding domain of the nondiscriminating aspartyl-tRNA synthetase from Helicobacter pylori (2017), Acta Crystallogr. Sect. F, 73, 62-69 .
[Schwenzer 2014] Schwenzer, H.; Scheper, G.; Zorn, N.; Moulinier, L.; Gaudry, A.; Leize, E.; Martin, F.; Florentz, C.; Poch, O.; Sissler, M. Released selective pressure on a structural domain gives new insights on the functional relaxation of mitochondrial aspartyl-tRNA synthetase (2014), Biochimie, 100, 18-26 .
[Nair 2016] Nair, N.; Raff, H.; Islam, M.T.; Feen, M.; Garofalo, D.M.; Sheppard, K. The Bacillus subtilis and Bacillus halodurans aspartyl-tRNA synthetases retain recognition of tRNAAsn (2016), J. Mol. Biol., 428, 618-630 .
[Gurcha 2014] Gurcha, S.S.; Usha, V.; Cox, J.A.; Fuetterer, K.; Abrahams, K.A.; Bhatt, A.; Alderwick, L.J.; Reynolds, R.C.; Loman, N.J.; Nataraj, V.; Alemparte, C.; Barros, D.; Lloyd, A.J.; Ballell, L.; Hobrath, J.V.; Besra, G.S. Biochemical and structural characterization of mycobacterial aspartyl-tRNA synthetase AspS, a promising TB drug target (2014), PLoS ONE, 9, e113568 .